The biosynthesis of the nemamides
Mapping the biosynthetic pathway of a hybrid polyketide-nonribosomal peptide in a metazoan. Likui Feng, et al. Nat Commun. 2021;12:4912. PMC8363725, F6

The methylated intermediate 3 is activated by PKAL-1 as the adenylate and loaded onto the ACP7 domain of NRPS-1 in order to biosynthesize nemamide A, 1. An analogous pathway biosynthesizes nemamide B, 2. Our data suggest that PKS-1 produces and releases 7, which is then methylated by NEMT-1 to generate 3. However, it is also possible that NEMT-1 acts earlier in the pathway on a polyketide intermediate attached to PKS-1, such that PKS-1 produces and releases 3, not 7 (see “Discussion”). Domain abbreviations: acyl carrier protein (ACP), peptidyl carrier protein (PCP), adenylation (A), condensation (C), and thioesterase (TE).

Candidate Homo sapiens genes, from OCR of the figure and alias matching: PCP2, PCP4, C3, C2
